Organism: Bacillus cereus (strain 03BB102)

Member: Anhydro-N-acetylmuramic acid kinase, gene anmK (BCA_2528), UniProt C1EUL0, EC 2.7.1.170
  1,6-anhydro-N-acetyl-beta-muramate + ATP + H2O = N-acetyl-D-muramate 6-phosphate + ADP + H(+) [RHEA:24952]
  Evidence for the pathway: by sequence model

Pathway: peptidoglycan recycling (cell wall biogenesis) in Bacillus cereus (strain 03BB102).
